The toll-like receptor 4 (TLR-4) pathway and its activation by NEFA
Insulin resistance, lipotoxicity, type 2 diabetes and atherosclerosis: the missing links. The Claude Bernard Lecture 2009. R. A. DeFronzo. Diabetologia. 2010 Jul;53(7):1270-1287. PMC2877338, F7

Schematic representation of the toll-like receptor 4 (TLR-4) pathway and its activation by NEFA. Dissociation of NFkB from IkB allows it to diffuse into the nucleus where it can turn on genes associated with inflammation, atherosclerosis and insulin resistance (see text for a detailed discussion). CD14, cluster of differentiation 14; IRAK, interleukin-1 receptor associated kinase, MD-2, myb regulated gene; MYD88, myeloid differentiation primary response gene; TRAF, TNFa receptor associated factor

Automatic matches of the figure's words to Homo sapiens gene names (unchecked): NUCB2, TLR4, LY96, CD14, NDUFA2, MYD88, IRAK1, TRAF1, TRAF2, TRAF3, TRAF4, TRAF5, TRAF6, TRAF7, NFKB1, RELA, RELB, REL, NFKB2
